Bordbar2011_TissueSpecific-Hepatocyte_MetabolicNetwork (BioModels MODEL1111070001): Fructose and Mannose Metabolism
Organism: Homo sapiens
5 reactions and 20 genes.

- ATP + D-Mannose → ADP + H+ + D-Mannose 6-phosphate in the cytoplasm. hexokinase (D-mannose:ATP) (EC 2.7.1.1, 2.7.1.7), encoded by NM_000162.2 or NM_033507.1 or NM_033508.1 or NM_033500.1 or NM_000188.1 or NM_033496.1 or NM_033497.1 or NM_033498.1 or NM_000189.4 or NM_002115.1 or NM_025130.2.
- D-Mannose 6-phosphate ⇌ D-Fructose 6-phosphate in the cytoplasm. mannose-6-phosphate isomerase (EC 5.3.1.8), encoded by NM_002435.1.
- ATP + D-Fructose → ADP + D-Fructose 1-phosphate + H+ in the cytoplasm. ketohexokinase (EC 2.7.1.3), encoded by NM_000221.1 or NM_006488.1.
- D-Fructose 1-phosphate ⇌ Dihydroxyacetone phosphate + D-Glyceraldehyde in the cytoplasm. D-Fructose 1-phosphate D-glyceraldehyde-3-phosphate-lyase (EC 4.1.2.13), encoded by NM_001127617.1 or NM_000034.2 or NM_184043.1 or NM_184041.1 or NM_005165.2 or NM_000035.2.
- ATP + D-Glyceraldehyde → ADP + Glyceraldehyde 3-phosphate + H+ in the cytoplasm. triokinase (EC 2.7.1.28), no gene assigned.